Pathway figure: Reconstruction of a chrysoeriol biosynthetic pathway
Paper: Engineering Nicotiana benthamiana for chrysoeriol production using synthetic biology approaches. Saet Buyl Lee, et al. Front Plant Sci. 2024;15(NA). PMC11685227, F1

Caption: Reconstruction of a chrysoeriol biosynthetic pathway. (A) Typical eight-step biosynthetic pathway of chrysoeriol from phenylalanine. (B) Re-designed four-step chrysoeriol biosynthetic pathway requiring only five enzymes: PAL, CHS, FNS, F3′H, and OMT. PAL, phenylalanine ammonia lyase; C4H, cinnamic acid 4-hydroxylase; 4CL, 4-coumaric acid: CoA ligase; CHS, chalcone synthase; CHI, chalcone isomerase; FNS, flavone synthase; F3′H, flavonoid 3′ hydroxylase; OMT, O-methyltransferase
